DNTT: pathway-derived functional interactions
Reactome functional interaction network. Organism: Homo sapiens.

- DNTT is acted on by [expression control] ETS1.
- DNTT is functionally linked, without direction, to [same complex, shared input] DCLRE1C, LIG4, PRKDC, XRCC4, XRCC5, XRCC6.